Cycloheximide (part 2 of 4)
Homo sapiens, Comparative Toxicogenomics Database, MeSH D003513

- 6-hydroxy-2,5,7,8-tetramethylchroman-2-carboxylic acid inhibits the reaction [Cycloheximide results in increased degradation of CYP2E1 protein] (PMID 9143349)
- acetonitrile inhibits the reaction [Cycloheximide results in increased degradation of CYP2E1 protein] (PMID 9143349)
- Biotin inhibits the reaction [Cycloheximide results in increased degradation of CYP2E1 protein] (PMID 9143349)
- Carbon Tetrachloride promotes the reaction [Cycloheximide results in increased degradation of CYP2E1 protein] (PMID 9143349)
- Cycloheximide inhibits the reaction [CYP2E1 protein results in increased oxidation of 4-nitrophenol] (PMID 8531136, 9143349)
- Cycloheximide inhibits the reaction [Tetradecanoylphorbol Acetate promotes the reaction [CYP2E1 protein results in increased oxidation of 4-nitrophenol]] (PMID 9143349)
- Cycloheximide promotes the reaction [Carbon Tetrachloride results in increased degradation of CYP2E1 protein] (PMID 8531136)
- Dimethyl Sulfoxide inhibits the reaction [Cycloheximide results in increased degradation of CYP2E1 protein] (PMID 9143349)
- Edetic Acid inhibits the reaction [Cycloheximide results in increased degradation of CYP2E1 protein] (PMID 9143349)
- Egtazic Acid inhibits the reaction [Cycloheximide results in increased degradation of CYP2E1 protein] (PMID 9143349)
- Ethanol inhibits the reaction [Cycloheximide results in increased degradation of CYP2E1 protein] (PMID 9143349)
- Fomepizole inhibits the reaction [Cycloheximide results in increased degradation of CYP2E1 protein] (PMID 9143349)
- Glycerol inhibits the reaction [Cycloheximide results in increased degradation of CYP2E1 protein] (PMID 9143349)
- leupeptin inhibits the reaction [Cycloheximide results in increased degradation of CYP2E1 protein] (PMID 9143349)
- Tetradecanoylphorbol Acetate inhibits the reaction [Cycloheximide inhibits the reaction [CYP2E1 protein results in increased oxidation of 4-nitrophenol]] (PMID 8531136)
- Tosyllysine Chloromethyl Ketone inhibits the reaction [Cycloheximide results in increased degradation of CYP2E1 protein] (PMID 9143349)
- Cycloheximide inhibits the reaction [Skatole results in increased expression of CYP2F1 mRNA] (PMID 20187624)
- Cycloheximide inhibits the reaction [Tetrachlorodibenzodioxin results in decreased expression of DAG1 mRNA] (PMID 11007951)
- Cycloheximide inhibits the reaction [Tetrachlorodibenzodioxin results in decreased expression of DCN mRNA] (PMID 11007951)
- Cycloheximide inhibits the reaction [plumbagin results in increased expression of DDIT3 protein] (PMID 31276663)
- [Tetrachlorodibenzodioxin co-treated with Cycloheximide] results in increased expression of DEAF1 mRNA (PMID 19684285)
- Cycloheximide inhibits the reaction [Tetrachlorodibenzodioxin results in decreased expression of DEGS1 mRNA] (PMID 11007951)
- benzyloxycarbonylleucyl-leucyl-leucine aldehyde inhibits the reaction [Cycloheximide results in decreased activity of DIO2 protein] (PMID 11425850)
- [Cycloheximide co-treated with benzyloxycarbonylleucyl-leucyl-leucine aldehyde] inhibits the reaction [2,2',4,4',5-brominated diphenyl ether metabolite results in decreased activity of DIO2 protein] (PMID 26004626)
- [Cycloheximide co-treated with benzyloxycarbonylleucyl-leucyl-leucine aldehyde] results in decreased activity of DIO2 protein (PMID 26004626)
- Cycloheximide promotes the reaction [benzyloxycarbonylleucyl-leucyl-leucine aldehyde inhibits the reaction [2,2',4,4',5-brominated diphenyl ether results in decreased activity of DIO2 protein]] (PMID 26004626)
- Cycloheximide promotes the reaction [benzyloxycarbonylleucyl-leucyl-leucine aldehyde inhibits the reaction [Triiodothyronine, Reverse results in decreased activity of DIO2 protein]] (PMID 26004626)
- lactacystin inhibits the reaction [Cycloheximide results in decreased activity of DIO2 protein] (PMID 11425850)
- [Cycloheximide co-treated with Estradiol] results in increased expression of DLEU2 mRNA (PMID 15072547)
- Cycloheximide inhibits the reaction [Tetrachlorodibenzodioxin results in decreased expression of DNAJB5 mRNA] (PMID 11007951)
- [Tetrachlorodibenzodioxin co-treated with Cycloheximide] results in increased expression of DNM1L mRNA (PMID 19684285)
- Cycloheximide promotes the reaction [Arsenic Trioxide results in decreased expression of EGFR protein] (PMID 30237564)
- Cycloheximide inhibits the reaction [Resveratrol results in increased expression of EGR1 mRNA] (PMID 12690110)
- Cycloheximide inhibits the reaction [epimedokoreanin B results in increased phosphorylation of EIF2A protein] (PMID 36027945)
- Cycloheximide inhibits the reaction [Orlistat results in increased phosphorylation of EIF2A protein] (PMID 17283163)
- Cycloheximide inhibits the reaction [2-methyl-2H-pyrazole-3-carboxylic acid (2-methyl-4-o-tolylazophenyl)amide inhibits the reaction [1,12-benzoperylene results in increased expression of EIF2AK3 mRNA]] (PMID 35182551)
- [Tetrachlorodibenzodioxin co-treated with Cycloheximide] results in increased expression of EIF2S1 mRNA (PMID 19684285)
- Cycloheximide inhibits the reaction [EIF4E protein modified form inhibits the reaction [sodium arsenite results in decreased expression of ELAVL1 protein]] (PMID 25923732)
- Cycloheximide inhibits the reaction [EIF4E protein modified form inhibits the reaction [sodium arsenite results in decreased expression of MCL1 protein]] (PMID 25923732)
- Cycloheximide inhibits the reaction [Tetrachlorodibenzodioxin results in increased expression of EIF4G3 mRNA] (PMID 11007951)
- [Tetrachlorodibenzodioxin co-treated with Cycloheximide] results in decreased expression of EIF5 mRNA (PMID 19684285)
- Cycloheximide inhibits the reaction [Tetrachlorodibenzodioxin results in increased expression of ELF4 mRNA] (PMID 11007951)
- [Tetrachlorodibenzodioxin co-treated with Cycloheximide] results in increased expression of ELK1 mRNA (PMID 19684285)
- [Tetrachlorodibenzodioxin co-treated with Cycloheximide] results in decreased expression of ENC1 mRNA (PMID 19684285)
- Cycloheximide inhibits the reaction [Tetrachlorodibenzodioxin results in decreased expression of ENDOG mRNA] (PMID 11007951)
- Cycloheximide inhibits the reaction [cobaltous chloride results in increased expression of EPAS1 protein] (PMID 23958427)
- Cycloheximide inhibits the reaction [Oxygen deficiency results in increased expression of EPAS1 protein] (PMID 23958427)
- Cycloheximide inhibits the reaction [sodium arsenite results in increased expression of EPAS1 protein] (PMID 26735578)
- MALAT1 mRNA inhibits the reaction [Cycloheximide inhibits the reaction [sodium arsenite results in increased expression of EPAS1 protein]] (PMID 26735578)
- Cycloheximide inhibits the reaction [Tetrachlorodibenzodioxin results in decreased expression of EPYC mRNA] (PMID 11007951)
- Curcumin analog promotes the reaction [Cycloheximide results in increased degradation of ERBB2 protein] (PMID 25866362)
- [Cycloheximide co-treated with Estradiol] results in decreased expression of ERBB2 mRNA (PMID 15072547)
- PA2G4 protein promotes the reaction [Cycloheximide results in decreased expression of ERBB2 protein] (PMID 20379846)
- Cycloheximide inhibits the reaction [Butyric Acid results in increased expression of ERN1 protein] (PMID 26784903)
- bisphenol A promotes the reaction [Cycloheximide results in decreased expression of ESR1 protein] (PMID 24586459)
- Estradiol promotes the reaction [Cycloheximide results in decreased expression of ESR1 protein] (PMID 24586459)
- naringenin inhibits the reaction [Cycloheximide results in decreased expression of ESR1 protein] (PMID 24586459)
- Cycloheximide promotes the reaction [Estradiol results in increased expression of ESR2 mRNA] (PMID 15207704)
- Tetrachlorodibenzodioxin inhibits the reaction [Cycloheximide promotes the reaction [Estradiol results in increased expression of ESR2 mRNA]] (PMID 15207704)
- HDAC6 protein inhibits the reaction [Cycloheximide results in decreased expression of ESRRA protein] (PMID 34524571)
- Cycloheximide inhibits the reaction [Tetrachlorodibenzodioxin results in decreased expression of EXT2 mRNA] (PMID 11007951)
- Cycloheximide inhibits the reaction [Tetrachlorodibenzodioxin results in decreased expression of F12 mRNA] (PMID 11007951)
- Cycloheximide inhibits the reaction [Simvastatin results in decreased activity of F2 protein] (PMID 14630613)
- Cycloheximide inhibits the reaction [Tretinoin results in decreased expression of F3 mRNA] (PMID 11876987)
- Cycloheximide inhibits the reaction [Tetrachlorodibenzodioxin results in decreased expression of FASLG mRNA] (PMID 11007951)
- Cycloheximide inhibits the reaction [Calcitriol results in decreased expression of FASN mRNA] (PMID 12798352)
- [Tetrachlorodibenzodioxin co-treated with Cycloheximide] results in increased expression of FBL mRNA (PMID 19684285)
- Cycloheximide promotes the reaction [FBXW7 protein binds to and results in decreased expression of RICTOR protein] (PMID 25897075)
- Cycloheximide inhibits the reaction [Tetrachlorodibenzodioxin results in decreased expression of FGL2 mRNA] (PMID 11007951)
- [Tetrachlorodibenzodioxin co-treated with Cycloheximide] results in increased expression of FHIT mRNA (PMID 19684285)
- [Tetrachlorodibenzodioxin co-treated with Cycloheximide] results in increased expression of FMR1 mRNA (PMID 19684285)
- Cycloheximide inhibits the reaction [Estradiol results in increased expression of FOS protein] (PMID 15090535)
- Cycloheximide inhibits the reaction [Genistein results in increased expression of FOS protein] (PMID 15090535)
- Cycloheximide inhibits the reaction [Quercetin results in increased expression of FOS protein] (PMID 15090535)
- Cycloheximide promotes the reaction [Cadmium Chloride results in increased expression of FOS mRNA] (PMID 9417049)
- Cycloheximide inhibits the reaction [Tetrachlorodibenzodioxin results in decreased expression of FRK mRNA] (PMID 11007951)
- Cycloheximide inhibits the reaction [Tetrachlorodibenzodioxin results in increased expression of FST mRNA] (PMID 11007951)
- [Antimony Potassium Tartrate results in increased abundance of Antimony] promotes the reaction [Cycloheximide results in decreased expression of FTH1 protein] (PMID 39954839)
- [Antimony Potassium Tartrate results in increased abundance of Antimony] promotes the reaction [Cycloheximide results in decreased expression of FTL protein] (PMID 39954839)
- Cycloheximide inhibits the reaction [Tetrachlorodibenzodioxin results in increased expression of FUT4 mRNA] (PMID 11007951)
- Cycloheximide inhibits the reaction [Tetrachlorodibenzodioxin results in decreased expression of FZD7 mRNA] (PMID 11007951)
- [Tetrachlorodibenzodioxin co-treated with Cycloheximide] results in decreased expression of GALNT1 mRNA (PMID 19684285)
- Cycloheximide inhibits the reaction [Tetrachlorodibenzodioxin results in decreased expression of GAS1 mRNA] (PMID 11007951)
- Cycloheximide inhibits the reaction [trichostatin A affects the expression of GDF15 mRNA] (PMID 18801729)
- Cycloheximide inhibits the reaction [trichostatin A affects the expression of GDF15 protein] (PMID 18801729)
- Cycloheximide inhibits the reaction [Troglitazone results in increased expression of GDF15 mRNA] (PMID 14662774)
- [Tetrachlorodibenzodioxin co-treated with Cycloheximide] results in increased expression of GPAA1 mRNA (PMID 19684285)
- Cycloheximide inhibits the reaction [Tetrachlorodibenzodioxin results in increased expression of GPR37 mRNA] (PMID 11007951)
- [Tetrachlorodibenzodioxin co-treated with Cycloheximide] results in decreased expression of GRN mRNA (PMID 19684285)
- Cycloheximide inhibits the reaction [Tetrachlorodibenzodioxin results in decreased expression of GSK3B mRNA] (PMID 11007951)
- Butyric Acid promotes the reaction [Cycloheximide results in decreased expression of HIF1A protein] (PMID 39241941)
- Cycloheximide affects the reaction [[Apigenin co-treated with Oxygen deficiency] affects the expression of HIF1A protein] (PMID 35513012)
- [Cycloheximide co-treated with cobaltous chloride] results in decreased expression of HIF1A protein (PMID 22537771)
- [Cycloheximide co-treated with INS protein] results in decreased expression of HIF1A protein (PMID 22537771)
- [Cycloheximide co-treated with Oxygen deficiency] affects the expression of HIF1A protein (PMID 35513012)
- Cycloheximide inhibits the reaction [bruceine D inhibits the reaction [Oxygen deficiency results in increased expression of HIF1A protein]] (PMID 34900531)
- Cycloheximide inhibits the reaction [[cobaltous chloride co-treated with Glucose] results in increased expression of HIF1A protein] (PMID 25192544)
- Cycloheximide inhibits the reaction [Oxygen deficiency results in increased expression of HIF1A protein] (PMID 19958256, 20524035, 27286880)
- Cycloheximide inhibits the reaction [Quercetin results in increased expression of HIF1A protein] (PMID 19958256)
- Cycloheximide inhibits the reaction [sodium arsenite results in increased expression of HIF1A protein] (PMID 11641398, 27286880)
- Cycloheximide inhibits the reaction [sodium arsenite results in increased stability of HIF1A protein] (PMID 24188932)
- Cycloheximide inhibits the reaction [TAK-243 results in increased sumoylation of HIF1A protein] (PMID 31285264)
- Cycloheximide inhibits the reaction [zinc chloride results in increased expression of HIF1A protein alternative form] (PMID 11739637)
- Cycloheximide promotes the reaction [Cobalt results in increased expression of HIF1A protein] (PMID 24497960)
- Cycloheximide promotes the reaction [nickel chloride results in increased expression of HIF1A protein] (PMID 24497960)
- Cycloheximide promotes the reaction [sodium arsenite inhibits the reaction [Oxygen deficiency results in increased expression of HIF1A protein]] (PMID 27286880)
- genipin affects the reaction [[Oxygen deficiency co-treated with Cycloheximide] affects the expression of HIF1A protein] (PMID 29630948)
- L-4F peptide promotes the reaction [[Cycloheximide co-treated with cobaltous chloride] results in decreased expression of HIF1A protein] (PMID 22537771)
- L-4F peptide promotes the reaction [[Cycloheximide co-treated with INS protein] results in decreased expression of HIF1A protein] (PMID 22537771)
- [Oxygen deficiency co-treated with Cycloheximide] affects the expression of HIF1A protein (PMID 29630948)
- scutellarin inhibits the reaction [[cobaltous chloride co-treated with Glucose co-treated with Cycloheximide] results in decreased expression of HIF1A protein] (PMID 25192544)
- scutellarin promotes the reaction [Cycloheximide inhibits the reaction [[cobaltous chloride co-treated with Glucose] results in increased expression of HIF1A protein]] (PMID 25192544)
- sodium arsenite inhibits the reaction [Cycloheximide inhibits the reaction [Oxygen deficiency results in increased expression of HIF1A protein]] (PMID 27286880)
- Cycloheximide inhibits the reaction [Curcumin results in increased expression of HMOX1 protein] (PMID 18357586)
- Cycloheximide inhibits the reaction [ginsenoside Rb1 results in increased expression of HMOX1 mRNA] (PMID 19781563)
- Cycloheximide inhibits the reaction [ginsenoside Rb1 results in increased expression of HMOX1 protein] (PMID 19781563)
- Cycloheximide inhibits the reaction [mevastatin results in increased expression of HMOX1 protein] (PMID 39431643)
- Cycloheximide inhibits the reaction [Oxygen results in increased expression of HMOX1 mRNA] (PMID 9747510)
- Cycloheximide inhibits the reaction [Plant Extracts results in increased expression of HMOX1 protein] (PMID 21840424)
- Cycloheximide inhibits the reaction [Resveratrol results in increased expression of HMOX1 mRNA] (PMID 15588712)
- Cycloheximide inhibits the reaction [Resveratrol results in increased expression of HMOX1 protein] (PMID 15588712)
- Cycloheximide inhibits the reaction [tricarbonyldichlororuthenium (II) dimer results in increased expression of HMOX1 protein] (PMID 26385185)
- Cycloheximide results in decreased susceptibility to [surfactin peptide results in increased expression of HMOX1 protein] (PMID 20833156)
- USP7 protein inhibits the reaction [Cycloheximide results in decreased expression of HMOX1 protein] (PMID 35821281)
- USP7 protein mutant form affects the reaction [Cycloheximide results in decreased expression of HMOX1 protein] (PMID 35821281)
- Cycloheximide promotes the reaction [Bexarotene results in increased expression of HSD11B2 mRNA] (PMID 31927052)
- Cycloheximide promotes the reaction [tributyltin results in increased expression of HSD11B2 mRNA] (PMID 31927052)
- Cycloheximide promotes the reaction [triphenyltin chloride results in increased expression of HSD11B2 mRNA] (PMID 31927052)
- Cycloheximide inhibits the reaction [Arsenic Trioxide results in increased expression of HSPA5 protein] (PMID 34560123)
- Cycloheximide inhibits the reaction [Butyric Acid results in increased expression of HSPA5 protein] (PMID 26784903)
- Cycloheximide inhibits the reaction [plumbagin results in increased expression of HSPA5 protein] (PMID 31276663)
- Cycloheximide inhibits the reaction [sodium arsenite results in increased expression of HSPA7 mRNA] (PMID 9113384)
- Cycloheximide inhibits the reaction [Tetrachlorodibenzodioxin results in decreased expression of HTATIP2 mRNA] (PMID 11007951)
- Cycloheximide inhibits the reaction [IFNG protein results in increased expression of ICAM1 protein] (PMID 16087364)
- [afimoxifene co-treated with Cycloheximide] results in increased expression of IER3 mRNA (PMID 16849584)
- [Cycloheximide co-treated with IFNA2 protein] results in increased expression of PLAUR mRNA (PMID 12070711)
- [Cycloheximide co-treated with IFNG protein] results in increased expression of PLAUR mRNA (PMID 12070711)
- Cycloheximide inhibits the reaction [IFNG protein results in increased expression of TJP1 protein] (PMID 16087364)
- Cycloheximide inhibits the reaction [Tetrachlorodibenzodioxin results in decreased expression of IFT27 mRNA] (PMID 11007951)
- Cycloheximide promotes the reaction [Berberine results in decreased expression of IGF2BP3 protein] (PMID 36822301)
- [Cycloheximide co-treated with Estradiol] results in increased expression of IGFBP4 mRNA (PMID 15072547)
- [Tetrachlorodibenzodioxin co-treated with Cycloheximide] results in increased expression of IL1A mRNA (PMID 19684285)
- Cycloheximide inhibits the reaction [Dinoprostone promotes the reaction [IL1B protein results in increased expression of PTGS2 protein]] (PMID 11112151)
- Cycloheximide inhibits the reaction [IL1B protein results in increased expression of PTGS2 protein] (PMID 11112151)
- Cycloheximide inhibits the reaction [tetrachlorobenzoquinone results in increased expression of IL1B protein] (PMID 26901245)
- Cycloheximide inhibits the reaction [tetrachlorobenzoquinone results in increased secretion of IL1B protein modified form] (PMID 26901245)
- [Tetrachlorodibenzodioxin co-treated with Cycloheximide] results in increased expression of IL1B mRNA (PMID 19684285)
- TNF protein promotes the reaction [Cycloheximide results in increased expression of IL6 mRNA] (PMID 21146893)
- TNF protein promotes the reaction [Cycloheximide results in increased secretion of IL6 protein] (PMID 21146893)
- Ursodeoxycholic Acid analog inhibits the reaction [TNF protein promotes the reaction [Cycloheximide results in increased expression of IL6 mRNA]] (PMID 21146893)
- Ursodeoxycholic Acid analog inhibits the reaction [TNF protein promotes the reaction [Cycloheximide results in increased secretion of IL6 protein]] (PMID 21146893)
- Cycloheximide inhibits the reaction [Tetrachlorodibenzodioxin results in increased expression of IL6ST mRNA] (PMID 11007951)
- Cycloheximide inhibits the reaction [Tetrachlorodibenzodioxin results in increased expression of IQGAP1 mRNA] (PMID 11007951)
- [Cycloheximide co-treated with Estradiol] results in increased expression of IRS1 mRNA (PMID 15072547)
- Cycloheximide inhibits the reaction [Tetrachlorodibenzodioxin results in increased expression of ITGB3 mRNA] (PMID 11007951)
- Cycloheximide inhibits the reaction [Tetrachlorodibenzodioxin results in increased expression of ITGB6 mRNA] (PMID 11007951)
- Cycloheximide inhibits the reaction [TGFB1 protein results in increased expression of ITGB6 mRNA] (PMID 21303922)
- ITPK1 inhibits the reaction [[Cycloheximide co-treated with TNF] results in increased cleavage of PARP1 protein] (PMID 12925536)
- ITPK1 mutant form promotes the reaction [[Cycloheximide co-treated with TNF protein] results in increased cleavage of PARP1 protein] (PMID 12925536)
- ITPK1 mutant form results in increased susceptibility to [Cycloheximide co-treated with TNF protein] (PMID 12925536)
- Cycloheximide inhibits the reaction [Ethanol results in increased expression of ITPR1 mRNA] (PMID 17241155)
- Cycloheximide inhibits the reaction [linsidomine results in increased expression of ITPR1 mRNA] (PMID 17241155)
- Cycloheximide inhibits the reaction [Tetrachlorodibenzodioxin results in increased expression of ITPR1 mRNA] (PMID 11007951)
- [Tetrachlorodibenzodioxin co-treated with Cycloheximide] results in increased expression of KANK1 mRNA (PMID 19684285)
- [Tetrachlorodibenzodioxin co-treated with Cycloheximide] results in increased expression of KIAA0930 mRNA (PMID 19684285)
- Cycloheximide inhibits the reaction [Tetrachlorodibenzodioxin results in increased expression of KRAS mRNA] (PMID 11007951)
- KREMEN1 gene SNP affects the susceptibility to Cycloheximide (PMID 25622337)
- [afimoxifene co-treated with Cycloheximide] results in increased expression of KRT13 mRNA (PMID 16849584)
- [Tetrachlorodibenzodioxin co-treated with Cycloheximide] results in increased expression of KRTCAP2 mRNA (PMID 19684285)
- Cycloheximide inhibits the reaction [Tetrachlorodibenzodioxin results in increased expression of LCK mRNA] (PMID 11007951)
- Cycloheximide inhibits the reaction [Quercetin results in increased expression of LDLR protein] (PMID 22388943)
- Cycloheximide inhibits the reaction [2-(4-morpholinyl)-8-phenyl-4H-1-benzopyran-4-one results in increased expression of LGALS3 protein] (PMID 21821001)
- LINC-ROR promotes the reaction [Cycloheximide results in decreased stability of TFAP2A protein] (PMID 36576707)
- Cycloheximide inhibits the reaction [Tetrachlorodibenzodioxin results in increased expression of LMO7 mRNA] (PMID 11007951)
- Cycloheximide inhibits the reaction [Tetrachlorodibenzodioxin results in increased expression of LPXN mRNA] (PMID 11007951)
- Bortezomib inhibits the reaction [Cycloheximide results in increased degradation of MAF1 protein] (PMID 31645432)
- Cycloheximide inhibits the reaction [Sirolimus results in increased expression of MAF1 protein] (PMID 31645432)
- PSMD1 protein affects the reaction [Cycloheximide results in increased degradation of MAF1 protein] (PMID 31645432)
- sodium arsenite inhibits the reaction [Cycloheximide results in decreased expression of MALAT1 protein] (PMID 26735578)
- TAS2R105 protein affects the reaction [Cycloheximide results in increased phosphorylation of MAPK1 protein] (PMID 15087236)
- Cycloheximide inhibits the reaction [Asbestos, Crocidolite results in decreased phosphorylation of MAPK14 protein] (PMID 17507666)
- TAS2R105 protein affects the reaction [Cycloheximide results in increased phosphorylation of MAPK3 protein] (PMID 15087236)
- Cycloheximide inhibits the reaction [Tetrachlorodibenzodioxin results in increased expression of MAPK7 mRNA] (PMID 11007951)
- [Tetrachlorodibenzodioxin co-treated with Cycloheximide] results in increased expression of MAPK7 mRNA (PMID 19684285)
- MAPKAPK3 gene SNP affects the susceptibility to Cycloheximide (PMID 25622337)
- benzyloxycarbonylleucyl-leucyl-leucine aldehyde inhibits the reaction [Cycloheximide results in decreased expression of MCL1 protein] (PMID 24924397, 25408576)
- [Cycloheximide co-treated with MCL1] results in increased susceptibility to ABT-737 (PMID 21880625)
- Cycloheximide promotes the reaction [[WEHI-539 co-treated with venetoclax] results in decreased expression of MCL1 protein] (PMID 35561756)
- [Resveratrol co-treated with Clofarabine co-treated with Cycloheximide] results in decreased expression of MCL1 protein (PMID 24924397)
- Cycloheximide promotes the reaction [Tetrachlorodibenzodioxin results in decreased expression of MDK mRNA] (PMID 11007951)
